NtrC - Enterobacteriales
Enterobacteriales, RegPrecise 3

Biological process: Nitrogen assimilation
Effector: Phosphorylated NtrB, signal histidine kinase
Regulator family: Fis
Regulator type: Transcription factor
Regulation mode: activator (repressor)
Genomes: Salmonella typhimurium LT2 (21 genes); Yersinia pestis KIM (22 genes); Erwinia carotovora subsp. atroseptica SCRI1043 (11 genes); Photorhabdus luminescens subsp. laumondii TTO1 (9 genes); Klebsiella pneumoniae subsp. pneumoniae MGH 78578 (38 genes); Citrobacter koseri ATCC BAA-895 (27 genes); Serratia proteamaculans 568 (35 genes); Enterobacter sp. 638 (33 genes); Edwardsiella tarda EIB202 (9 genes); Escherichia coli str. K-12 substr. MG1655 (39 genes); Proteus mirabilis HI4320 (5 genes); Erwinia amylovora ATCC 49946 (24 genes)
Most common sites: TGCACTAAAATGGTGCA, AGCACTATTTTGGTGCA, TGCACTAAATCAGTGCC, TGCACTAAATTGGTGCA, TGCACCAACATGGTGCT, AGCACTATATTGGTGCA

Regulated gene orthologs, most conserved first:
- ntrB (Nitrogen regulation protein NR(II) (EC 2.7.3.-)): 12 of 12 genomes (STM4006, y3805, ECA0028, plu0236, KPN_04177, CKO_03143, Spro_4882, Ent638_4097, ETAE_3494, b3869, PMI2883, EAM_0031)
- ntrC (Nitrogen regulation protein NR(I), Fis family): 12 of 12 genomes (STM4005, y3806, ECA0027, plu0235, KPN_04176, CKO_03144, Spro_4883, Ent638_4098, ETAE_3495, b3868, PMI2884, EAM_0030)
- glnA (Glutamine synthetase type I (EC 6.3.1.2)): 12 of 12 genomes (STM4007, y3804, ECA0029, plu0237, KPN_04178, CKO_03140, Spro_4881, Ent638_4096, ETAE_3493, b3870, PMI2882, EAM_0032)
- glnK (nitrogen regulatory protein P-II): 12 of 12 genomes (STM0462, y1041, ECA1160, plu3857, KPN_00413, CKO_02708, Spro_1109, Ent638_0918, ETAE_1003, b0450, PMI0126, EAM_1004)
- amtB (Ammonium transporter): 12 of 12 genomes (STM0463, y1042, ECA1161, plu3856, KPN_00414, CKO_02707, Spro_1110, Ent638_0919, ETAE_1004, b0451, PMI0127, EAM_1005)
- gltI (Glutamate-aspartate ABC transporter, substrate-binding component): 11 of 12 genomes (STM0665, y1189, ECA1314, plu1307, KPN_00681, CKO_02507, Spro_1214, Ent638_1182, ETAE_2632, b0655, EAM_1136)
- gltJ (Glutamate-aspartate ABC transporter, transmembrane component 1): 11 of 12 genomes (STM0664, y1188, ECA1313, plu1306, KPN_00680, CKO_02509, Spro_1213, Ent638_1181, ETAE_2633, b0654, EAM_1135)
- gltK (Glutamate-aspartate ABC transporter, transmembrane component 2): 11 of 12 genomes (STM0663, y1187, ECA1312, plu1305, KPN_00679, CKO_02510, Spro_1212, Ent638_1180, ETAE_2634, b0653, EAM_1134)
- gltL (Glutamate-aspartate ABC transporter, ATP-binding component): 11 of 12 genomes (STM0662, y1186, ECA1311, plu1304, KPN_00678, CKO_02511, Spro_1211, Ent638_1179, ETAE_2635, b0652, EAM_1133)
- hisJ (Histidine ABC transporter, substrate-binding component): 7 of 12 genomes (STM2354, y1607, KPN_02699, CKO_00478, Spro_3326, Ent638_2858, b2309)
- hisQ (Histidine ABC transporter, transmembrane component 1): 7 of 12 genomes (STM2353, y1608, KPN_02698, CKO_00479, Spro_3325, Ent638_2857, b2308)
- hisM (Histidine ABC transporter, transmembrane component 2): 7 of 12 genomes (STM2352, y1609, KPN_02697, CKO_00480, Spro_3324, Ent638_2856, b2307)
- hisP (Histidine ABC transporter, ATP-binding component): 7 of 12 genomes (STM2351, y1610, KPN_02696, CKO_00481, Spro_3323, Ent638_2855, b2306)
- glnH (Glutamine ABC transporter, substrate-binding component): 7 of 12 genomes (STM0830, KPN_00840, CKO_02311, Spro_1479, Ent638_1298, b0811, EAM_1270)
- glnP (Glutamine ABC transporter, transmembrane component): 7 of 12 genomes (STM0829, KPN_00839, CKO_02312, Spro_1478, Ent638_1297, b0810, EAM_1269)
- astC (Succinylornithine transaminase (EC 2.6.1.81)): 6 of 12 genomes (STM1303, y2349, KPN_01221, Ent638_1696, b1748, EAM_1606)
- astA (Arginine N-succinyltransferase (EC 2.3.1.109)): 6 of 12 genomes (STM1304, y2348, KPN_01222, Ent638_1697, b1747, EAM_1607)
- astD (Succinylglutamic semialdehyde dehydrogenase (EC 1.2.1.71)): 6 of 12 genomes (STM1305, y2347, KPN_01223, Ent638_1698, b1746, EAM_1608)
- astB (Succinylarginine dihydrolase (EC 3.5.3.23)): 6 of 12 genomes (STM1306, y2346, KPN_01224, Ent638_1699, b1745, EAM_1609)
- astE (Succinylglutamate desuccinylase (EC 3.5.1.96)): 6 of 12 genomes (STM1307, y2345, KPN_01225, Ent638_1700, b1744, EAM_1610)
- glnQ (Glutamine ABC transporter, ATP-binding component): 6 of 12 genomes (STM0828, KPN_00838, Spro_1477, Ent638_1296, b0809, EAM_1268)
- nac (Nitrogen assimilation transcriptional regulator, LysR family): 6 of 12 genomes (ECA2888, KPN_02437, CKO_00955, Ent638_2564, b1988, EAM_2112)
- EAM_0872 (Predicted ABC transporter, substrate-binding component): 4 of 12 genomes (y0932, KPN_01766, Spro_0932, EAM_0872)
- EAM_0873 (Predicted ABC transporter, permease component 1): 4 of 12 genomes (y0933, KPN_01765, Spro_0933, EAM_0873)
- EAM_0874 (Predicted ABC transporter, permease component 2): 4 of 12 genomes (y0934, KPN_01764, Spro_0934, EAM_0874)
- EAM_0875 (Predicted ABC transporter, ATP-binding component): 4 of 12 genomes (y0935, KPN_01763, Spro_0935, EAM_0875)
- ygjG (Putrescine aminotransferase (EC 2.6.1.82)): 4 of 12 genomes (ECA1543, CKO_04486, Ent638_3528, b3073)
- potG (Putrescine ABC transporter, ATP-binding component): 4 of 12 genomes (KPN_00886, CKO_02252, Ent638_1369, b0855)
- potH (Putrescine ABC transporter, transmembrane component 2): 4 of 12 genomes (KPN_00887, CKO_02251, Ent638_1370, b0856)
- potI (Putrescine ABC transporter, transmembrane component 1): 4 of 12 genomes (KPN_00888, CKO_02250, Ent638_1371, b0857)
- rutA (Pyrimidine oxygenase): 4 of 12 genomes (KPN_01038, Spro_1823, Ent638_1525, b1012)
- rutB (Peroxyureidoacrylate / ureidoacrylate amido hydrolase): 4 of 12 genomes (KPN_01037, Spro_1822, Ent638_1524, b1011)
- rutC (Aminoacrylate peracid reductase): 4 of 12 genomes (KPN_01036, Spro_1821, Ent638_1523, b1010)
- rutD (Aminoacrylate hydrolase): 4 of 12 genomes (KPN_01035, Spro_1820, Ent638_1522, b1009)
- rutF (Flavin reductase): 4 of 12 genomes (KPN_01033, Spro_1819, Ent638_1520, b1007)
- rutG (Uracil permease): 4 of 12 genomes (KPN_01032, Spro_1818, Ent638_1519, b1006)
- pucG (Serine--pyruvate aminotransferase (EC 2.6.1.51) / L-alanine:glyoxylate aminotransferase (EC 2.6.1.44)): 3 of 12 genomes (KPN_01762, Spro_0936, EAM_0876)
- amaB (N-carbamoyl-L-amino acid hydrolase): 3 of 12 genomes (KPN_01761, Spro_0937, EAM_0877)
- rutE (3-hydroxy propionic acid dehydrogenase): 3 of 12 genomes (KPN_01034, Ent638_1521, b1008)
- ddpX (D-alanyl-D-alanine dipeptidase (EC 3.4.13.-)): 3 of 12 genomes (CKO_01525, Spro_2346, b1488)
- ddpA (Dipeptide ABC transporter, substrate-binding component (TC 3.A.1.5.2)): 3 of 12 genomes (CKO_01524, Spro_2347, b1487)
- ddpB (Dipeptide ABC transporter, transmembrane component 1 (TC 3.A.1.5.2)): 3 of 12 genomes (CKO_01523, Spro_2348, b1486)
- ddpC (Dipeptide ABC transporter, transmembrane component 2 (TC 3.A.1.5.2)): 3 of 12 genomes (CKO_01522, Spro_2349, b1485)
- ddpD (Dipeptide ABC transporter, transmembrane component 3 (TC 3.A.1.5.2)): 3 of 12 genomes (CKO_01521, Spro_2350, b1484)
- ddpF (Dipeptide ABC transporter, ABC-binding component (TC 3.A.1.5.2)): 3 of 12 genomes (CKO_01520, Spro_2351, b1483)
- CKO_01526 (Predicted transcriptional regulator, RpiR family): 2 of 12 genomes (CKO_01526, Spro_2345)
